Network of the genes related with post-translational modification, cancer, and tumor morphology
Highly and moderately aggressive mouse ovarian cancer cell lines exhibit differential gene expression. Fengkun Du, et al. Tumour Biol. ;37(8):11147-11162. PMC5292133, F3

Network of the genes related with post-translational modification, cancer, and tumor morphology. Ingenuity® bioinformatics pathway analysis tool was used to build a gene network relative to post-translational modification, cancer, and tumor morphology by using all relevant genes listed from and . Symbols for genes representing specific categories of cellular molecules as well as interactive relationships are depicted in the legend. Color gradations are based upon gene regulation at the fold change level. Red color represents the genes overexpressed in highly aggressive ovarian cancer cell lines. Green color represents the genes overexpressed in moderately aggressive ovarian cancer cell lines. No color represents the genes that did not show any differences between two cell groups

Possible Homo sapiens genes, matched automatically to the figure's text: INCENP, UHRF1, PTCH1, RIPK3, CA12, BCAT1, CDK7, CSDC2, RBMX, ADK, MYC, LAMP2, RTN2, ELK3, USP11, TPMT, CASP12
Possible Mus musculus genes, matched automatically to the figure's text: Incenp, Uhrf1, Ptch1, Ripk3, Bcat1, H3, Cdk7, Csdc2, Rbmx, Adk, Myc, Lamp2, Rtn2, Elk3, Usp11, Tpmt, Casp12
